Alkaline phosphatase (phoA, PA3296); also called APase

Organism: Pseudomonas aeruginosa PAO1
Location: Periplasm
General function: Involved in catalytic activity
Specific function: A phosphate monoester + H(2)O = an alcohol + phosphate

Reactions
A phosphate monoester + Water => an alcohol + Inorganic phosphate
a phosphate monoester + H2O => an alcohol + phosphate
a phosphate monoester + H 2O => an alcohol + phosphate

Pathways
1,4-Dichlorobenzene degradation (pae00627); Folate biosynthesis (pae00790); Metabolic pathways (pae01100); Microbial metabolism in diverse environments (pae01120); gamma-Hexachlorocyclohexane degradation (pae00361)

Metabolites
4-Nitrophenol; 4-nitrophenylphosphate; 7,8-Dihydroneopterin; Adenosine; Adenosine monophosphate; Dihydroneopterin triphosphate; Hydrogen (gas); Inorganic phosphate; NAD; NADP; Phosphate; Phosphonate; Water

Gene Ontology
Function: catalytic activity; hydrolase activity; hydrolase activity, acting on ester bonds; phosphatase activity; phosphoric ester hydrolase activity
Process: metabolic process